MNXR172637: type 2 galactoside alpha-(1,2)-fucosyltransferase

Reaction: Fucosyl-GM1a + GDP = GDP-L-fucose + D-Galactosyl-N-acetyl-D-galactosaminyl-(N-acetylneuraminyl)-D- galactosyl-D-glucosylceramide
Not balanced or not checked.
Compounds:
- Fucosyl-GM1a (MNXM1100065; sabiorkM:30705)
- GDP (MNXM1103285; chebi:58189), C10H12N5O11P2, charge -3, SMILES NC1=NC2=C(N=CN2[C@@H]2O[C@H](COP(=O)([O-])OP(=O)([O-])[O-])[C@@H](O)[C@H]2O)C(=O)N1
- GDP-L-fucose (MNXM1364175; chebi:17009), C16H25N5O15P2, charge 0, SMILES C[C@@H]1OC(OP(=O)(O)OP(=O)(O)OC[C@H]2O[C@@H](N3C=NC4=C3N=C(N)NC4=O)[C@H](O)[C@@H]2O)[C@@H](O)[C@H](O)[C@@H]1O
- D-Galactosyl-N-acetyl-D-galactosaminyl-(N-acetylneuraminyl)-D- galactosyl-D-glucosylceramide (MNXM727101; sabiorkM:7672), C56H96N3O31*, charge 0, SMILES [*]C(=O)NC(COC1OC(CO)C(OC2OC(CO)C(OC3OC(CO)C(O)C(OC4OC(CO)C(O)C(O)C4O)C3NC(C)=O)C(OC3(C(=O)O)CC(O)C(NC(C)=O)C(C(O)C(O)CO)O3)C2O)C(O)C1O)C(O)C=CCCCCCCCCCCCCC
EC numbers: 2.4.1.344 (type 2 galactoside alpha-(1,2)-fucosyltransferase)

The same reaction in each source database:
- SABIO-RK 14815: GDP-L-fucose + D-Galactosyl-N-acetyl-D-galactosaminyl-(N-acetylneuraminyl)-D- galactosyl-D-glucosylceramide = GDP + Fucosyl-GM1a
